Ortholog: Schitoviridae ATP-dependent protease
KEGG ortholog K27826
